Lysine regulon
Shewanella woodyi ATCC 51908, RegPrecise 3

Biological process: Lysine biosynthesis
Effector: Lysine
Regulator family: RF00168
Regulog: Lysine - Shewanellaceae
Regulator type: RNA regulatory element
Size: 3 genes in 2 operons
Method: comparative genomics reconstruction; positions are relative to the first gene's start codon

Regulated operons:
Operon lysW
  Element: CCTGAGAAGTAGAGG... at -327 (score 108.9)
  lysW (Swoo_3234): Predicted lysine transporter, NhaC family
Operon lysC-dapA
  Element: GGTACAGAAGAGGTG... at -309 (score 79)
  lysC (Swoo_3764): Aspartokinase (EC 2.7.2.4)
  dapA (Swoo_3765): Dihydrodipicolinate synthase (EC 4.2.1.52)
